Ap2b1 (adaptor related protein complex 2 subunit beta 1)
Rattus norvegicus, PhosphoSitePlus regulatory sites

Protein type: Vesicle
UniProt: P62944

Modified sites with a known effect (1):
- Y888 phosphorylation: VEGQDMLyQSLKLTN | domain B2-adapt-app_C | function: molecular association, regulation | process: endocytosis, altered | protein binding: ARRB1 (disrupted); LDLRAP1 (disrupted) | note: phosphomimetic Y888E mutation disrupts binding | PMID 24798335
